Possible Homo sapiens genes, matched automatically to the figure's text: CYP3A4, CYP2D6, CYP2C8

Caption: Cerebral CYP enzymes in major exogenous substance metabolism—opioid biotransformation. (A) Hydrocodone metabolism: CYP3A4/5 catalyzes N-demethylation of hydrocodone to norhydrocodone, while CYP2D6 mediates O-demethylation to form the active metabolite hydromorphone. (B) Oxycodone metabolism: Oxycodone undergoes O-demethylation by CYP2D6 to produce the active metabolite oxymorphone and N-demethylation by CYP3A4/5 to form noroxycodone. Noroxycodone and oxymorphone can be further metabolized to noroxymorphone through CYP2D6 and CYP3A4/5. (C) Morphine metabolism: Morphine is converted to normorphine via N-demethylation mediated by CYP2C8 and CYP3A4. These pathways emphasize the significant role of cerebral CYP enzymes in the metabolism, pharmacokinetics, and pharmacodynamics of opioid drugs within the central nervous system
Paper: Brain Cytochrome P450: Navigating Neurological Health and Metabolic Regulation. Pradeepraj Durairaj, et al. J Xenobiot. 2025 Apr;15(2). PMC11932283, F6
Pathway figure: Cerebral CYP enzymes in major exogenous substance metabolism—opioid biotransformation
